Reaction: dTDP (MNXM152) + 2-deoxy-5-keto-dihydrostreptosyl-K252c (MNXM9816) = dTDP-2-deoxy-5-keto-dihydrostreptose (MNXM17421) + K-252c (MNXM739955)
Mass and charge balanced.

The same reaction in each source database:
- MetaCyc: K-252c + dTDP-2-deoxy-5-keto-dihydrostreptose => 2-deoxy-5-keto-dihydrostreptosyl-K252c + dTDP
- ModelSEED: K-252c + TDP-2-deoxy-5-keto-dihydrostreptose = dTDP + 2-deoxy-5-keto-dihydrostreptosyl-K252c

Names: RXN-10926.c

Source identifiers: MetaCyc RXN-10926, ModelSEED rxn21222
MetaNetX MNXR116588
